Organism: Homo sapiens
Source: PhosphoSitePlus regulatory sites

Modified sites with a known effect (5):
- K143 ubiquitylation: NLNGTSRkVLFWQDL | domain Ldl_recept_b | function: protein degradation | PMID 30305727
- K592 ubiquitylation: LPDLMGLkAVNVAKV | function: protein degradation | PMID 30305727
- T1492 phosphorylation: SSSSTKAtLYPPILN | function: enzymatic activity, induced | note: regulates HIF1A stability by inducing hydroxylation activity of PHD2 | PMID 34205318
- S1503 phosphorylation: PILNPPPsPATDPSL | function: enzymatic activity, induced | note: regulates HIF1A stability by inducing hydroxylation activity of PHD2 | PMID 34205318
- K1561 ubiquitylation: ASRWKASkYYLDLNS | function: protein degradation | PMID 30305727

Protein: LRP5 (LDL receptor related protein 5)
Protein type: Membrane protein, integral; Receptor, misc.
UniProt: O75197
